Identification of the HSPB4/TLR2/NFKB axis in macrophage as a therapeutic target for sterile inflammation of the cornea
Identification of the HSPB4/TLR2/NF-κB axis in macrophage as a therapeutic target for sterile inflammation of the cornea. Joo Youn Oh, et al. EMBO Mol Med. 2012 May;4(5):435-448. PMC3403300, Figure 7

Immediately after injury, SN is released from nerve endings in the cornea to recruit circulating neutrophils and induce an initial inflammatory response (Phase I). Then necrotic or injured keratocytes release HSPB4 in response to injury and oxidative stress. The HSPB4 activates resident macrophages in the cornea via TLR2/NF-κB signalling pathway to produce pro-inflammatory cytokines including IL-1 and IL-6. The pro-inflammatory signals released by resident macrophages are amplified by keratocytes that produce chemokines to further recruit large amount of neutrophils (Phase II). TSG-6 inhibits the initial activation of resident macrophages by modulating TLR2/CD44/NF-κB signalling and thereby decreases the Phase II inflammatory response.

Text mining of the figure suggests these Homo sapiens genes: CXCL11, PPBP, CD44, IL1A, IL18, CXCL12, CXCL8, CXCL6, PF4, CXCL14, CXCL10, CXCL5, CXCL13, TLR2, CRYAA, CXCL9, CXCL1, CXCL3, TNFAIP6, CXCL2, IL6
